Organism: Streptococcus equi subsp. zooepidemicus (strain MGCS10565)

Sub-pathway: D-ribose 5-phosphate from D-ribulose 5-phosphate (non-oxidative stage)
Step 1 of 1: Ribose-5-phosphate isomerase A, gene rpiA (Sez_1165), UniProt B4U3E7, EC 5.3.1.6
  aldehydo-D-ribose 5-phosphate = D-ribulose 5-phosphate [RHEA:14657]
  Evidence for the pathway: by sequence model

Sub-pathway: D-glyceraldehyde 3-phosphate and beta-D-fructose 6-phosphate from D-ribose 5-phosphate and D-xylulose 5-phosphate (non-oxidative stage)
Step 2 of 3: Transaldolase, gene tal (Sez_1602), UniProt B4U4L6, EC 2.2.1.2
  D-sedoheptulose 7-phosphate + D-glyceraldehyde 3-phosphate = D-erythrose 4-phosphate + beta-D-fructose 6-phosphate [RHEA:17053]
  Location: Cytoplasm
  Function: Transaldolase involved in the non-oxidative phase in the pentose phosphate pathway. Catalyzes the reversible conversion of sedoheptulose-7-phosphate and D-glyceraldehyde 3-phosphate into erythrose-4-phosphate and beta-D-fructose 6-phosphate. Transaldolase is important for the balance of metabolites in the pentose-phosphate pathway.
  Evidence for the pathway: by sequence model

Pathway: pentose phosphate pathway (carbohydrate degradation) in Streptococcus equi subsp. zooepidemicus (strain MGCS10565).
